procollagen hydroxylation and glycosylation

9 reactions in ModelSEED biochemistry, ordered through shared intermediates.

1. Procollagen-L-proline,2-oxoglutarate:oxygen oxidoreductase (3-hydroxylating) (rxn06345): O2 + 2-Oxoglutarate + Procollagen L-proline <=> CO2 + Succinate + Procollagen trans-3-hydroxy-L-proline. EC 1.14.11.7
2. prolyl hydroxylase (rxn17063): O2 + 2-Oxoglutarate + Procollagen L-proline <=> CO2 + Succinate + [procollagen] trans 4-hyroxy-L-proline. EC 1.14.11.2
3. protein-glucosylgalactosylhydroxylysine glucosidase (rxn17897): H2O + Protein-a-D-glucosyl-1-2-b-D-galactosyls <=> beta-D-Glucose + Protein-b-D-galactosyl-L-hydroxylysines. EC 3.2.1.107
4. collagen lysine hydroxylase (rxn20611): O2 + 2-Oxoglutarate + PROCOLLAGEN-L-LYSINE <=> CO2 + Succinate + PROCOLLAGEN-5-HYDROXY-L-LYSINE. EC 1.14.11.4
5. hydroxylysine galactosyltransferase (rxn20609): UDP-galactose + PROCOLLAGEN-5-HYDROXY-L-LYSINE <=> UDP + H+ + PROCOLLAGEN-5-GALACTOSYLOXY-L-LYSINE. EC 2.4.1.50
6. UDP-glucose:(2S,5R)-5-O-(beta-D-galactosyl)-5-hydroxy-L-lysine-[procollagen] D-glucosyltransferase (rxn20610): PROCOLLAGEN-5-GALACTOSYLOXY-L-LYSINE + UDP-GLUCOSE <=> UDP + H+ + 1,2-D-Glucosyl-5-D-(galactosyloxy)-L-lysine-procollagen. EC 2.4.1.66
7. unnamed reaction (rxn43494): H2O + 1,2-D-Glucosyl-5-D-(galactosyloxy)-L-lysine-procollagen <=> D-Glucose + PROCOLLAGEN-5-GALACTOSYLOXY-L-LYSINE. EC 3.2.1.107
8. unnamed reaction (rxn42143): UDP-glucose + PROCOLLAGEN-5-GALACTOSYLOXY-L-LYSINE <=> UDP + H+ + 1,2-D-Glucosyl-5-D-(galactosyloxy)-L-lysine-procollagen. EC 2.4.1.66
9. unnamed reaction (rxn41857): PROCOLLAGEN-5-HYDROXY-L-LYSINE + UDP-D-galactopyranose <=> UDP + H+ + PROCOLLAGEN-5-GALACTOSYLOXY-L-LYSINE. EC 2.4.1.50

Classes: Protein Modification; Macromolecule Modification